KPNA1: innate immunity interactions
Curated in InnateDB. Organism: Homo sapiens.

Complex of 3 interactors (physical association). gst pull down, epithelial cell, ovary, PMID 12740372
Complex of 3 interactors (physical association). gst pull down, natural killer cell, lymphoma cell line, PMID 12740372
HMGB1 interacts with KPNA1 (physical association). anti tag coimmunoprecipitation, macrophage, ascites, PMID 17114460
IRF5 interacts with KPNA1 (physical association). pull down, PMID 19108028
KPNA1 interacts with CD40 (physical association). coimmunoprecipitation, B cell, diffuse large B-cell lymphoma cell, PMID 16644731
KPNA1 physically interacts with Stat3 (physical interaction). anti tag coimmunoprecipitation, fibroblast, kidney, PMID 16298512
STAT1 physically interacts with KPNA1 (physical interaction). gst pull down, liver cancer cell, PMID 16298512; pull down, PMID 12048190; pull down, PMID 10964507
WAS interacts with KPNA1 (physical association). coimmunoprecipitation, epithelial cell, cervical carcinoma cell, PMID 24872192